Pathway: L-proline biosynthesis
Organism: Streptococcus pyogenes serotype M49 (strain NZ131)

Class: Amino-acid biosynthesis

Sub-pathway: L-glutamate 5-semialdehyde from L-glutamate
Step 1 of 2: Glutamate 5-kinase, gene proB (Spy49_1296c), UniProt B5XML6, EC 2.7.2.11
  L-glutamate + ATP = L-glutamyl 5-phosphate + ADP [RHEA:14877]
  Location: Cytoplasm
  Function: Catalyzes the transfer of a phosphate group to glutamate to form L-glutamate 5-phosphate.
  Evidence for the pathway: by sequence model
Step 2 of 2: Gamma-glutamyl phosphate reductase, gene proA (Spy49_1295c), UniProt B5XML5, EC 1.2.1.41
  L-glutamate 5-semialdehyde + phosphate + NADP(+) = L-glutamyl 5-phosphate + NADPH + H(+) [RHEA:19541]
  Location: Cytoplasm
  Evidence for the pathway: by sequence model
